Weak, Procuticle protection
Key event 2062, AOP-Wiki

Level of organisation: Organ
Upstream events: Decrease, Chitin laminar organization; Decrease, Prevent chitin degradation by chitinases
Downstream events: Decrease, New cuticle secretion

Part of:
- Knickkopf leading to mortality (AOP 467, as key event)